NAD+ + 4-Trimethyl-ammonio-butanal + H2O = NADH + 4-Trimethyl-ammonio-butanoic acid ( Lysine degradation )
Source: INOH, through Pathway Commons. Organism: Homo sapiens.
Genes (7): ALDH1A1, ALDH1A2, ALDH1B1, ALDH2, ALDH3A2, ALDH7A1, ALDH9A1
Small molecules (2): 4-(trimethylammonio)butanoic acid; 4-trimethylammoniobutanal
These relations were computed from reaction records, so a cited paper may support only one of the underlying steps. Where INOH names a whole class, such as kinases, every member is listed, tested or not.

Relations between its molecules:
- 4-trimethylammoniobutanal is consumed under control of ALDH1A1, ALDH1A2, ALDH1B1, ALDH2, ALDH3A2, ALDH7A1; ALDH9A1 [PMID 2925663, 8645224, 8786138, 10702312, 30914451].
- 4-(trimethylammonio)butanoic acid is consumed under control of ALDH1A1, ALDH1A2, ALDH1B1, ALDH2, ALDH3A2, ALDH7A1, ALDH9A1.
- 4-trimethylammoniobutanal is used to produce 4-(trimethylammonio)butanoic acid.
- 4-(trimethylammonio)butanoic acid is used to produce 4-trimethylammoniobutanal.
- Each of ALDH1A1, ALDH1A2, ALDH1B1, ALDH2, ALDH3A2, ALDH7A1, ALDH9A1 controls production of 4-(trimethylammonio)butanoic acid, 4-trimethylammoniobutanal.